A compound

Properties:
  Formula: C27H44O6
  Exact mass: 464.3138
  Mol weight: 464.63

Reactions:
  this compound + Oxygen <=> 3-Dehydroecdysone + Hydrogen peroxide (R02373, EC 1.1.3.16)
  this compound + Reduced acceptor + Oxygen <=> 20-Hydroxyecdysone + Acceptor + H2O (R02374, EC 1.14.99.22)
  Palmitoyl-CoA + this compound <=> CoA + Ecdysone palmitate (R02375, EC 2.3.1.139)
  2-Deoxyecdysone <=> this compound (R08135, EC 1.14.-.-)
  3-Dehydroecdysone + NADH + H+ <=> this compound + NAD+ (R08141, EC 1.1.1.-)
  this compound <=> 26-Hydroxyecdysone (R08142, EC 1.-.-.-)

Pathways:
  Insect hormone biosynthesis (map00981)
  Metabolic pathways (map01100)
  Apoptosis - fly (map04214)

Modules:
  Molting hormone biosynthesis, insects, 2,22,25-trideoxyecdysone => this compound => 20-hydroxyecdysone (M01013)

Classification:
  Compounds with biological roles > Steroids > 27-Carbon atoms > Cholestane derivatives
  Compounds with biological roles > Hormones and transmitters > Steroid hormones > Others
  Lipids > ST  Sterol lipids > ST01 Sterols > ST0101 Cholesterol and derivatives
  Phytochemical compounds > Terpenoids > Steroids > Cholestane
  Secondary metabolites in pathway maps [br08011.html] > Biosynthetic pathways and modules of secondary metabolites

This compound is Ecdysone.
KEGG compound C00477
Also called: (2beta,3beta,5beta,22R)-2,3,14,22,25-Pentahydroxycholest-7-en-6-one

Cross-references:
  CAS: 3604-87-3
  PubChem: 3760
  ChEBI: 16688
  LIPIDMAPS: LMST01010210
  KNApSAcK: C00003651 C00048314
  J-GLOBAL: J8.177I
